Nme1 (MGI:MGI:97355)
Organism: Mus musculus
Type: Gene Ontology causal activity model

Annotated activities:
- Nme1 acts causally upstream of or within lactation [mutant phenotype: PMID 12848338]
- Nme1 acts causally upstream of or within mammary gland development (results in development of mammary gland) [mutant phenotype: PMID 12848338]
Other statements:
- Nme1 (located in mitochondrion) [high throughput direct assay: PMID 18614015]